Caption: Summary. Figure depicts a workflow of the methods used throughout this study. The relationship between Integrin β3, Filamin A, Talin-1 and Vinculin in the focal adhesion pathway is depicted within the figure. The desired pre/post treatment assay is depicted by the 12-well plate at the end of the work flow, where green depicts most sensitive and pink depicts least sensitive samples.
Paper: Next generation proteomics with drug sensitivity screening identifies sub-clones informing therapeutic and drug development strategies for multiple myeloma patients. Ciara Tierney, et al. Sci Rep. 2021;11:12866. PMC8213739, F7
Pathway figure: Next generation proteomics with drug sensitivity screening identifies sub-clones informing therapeutic and drug development strategies for multiple myeloma patients
